Organism: Saccharomyces cerevisiae S288C
EC: 2.7.1.1
General function: Involved in ATP binding
Specific function: Main glucose phosphorylating enzyme. May play a regulatory role in both induction and repression of gene expression by glucose

Pathways:
Amino sugar and nucleotide sugar metabolism (PW002413); Fructose Metabolism (PW002390); Mannose Metabolism (PW002391); Starch and sucrose metabolism (PW002481); Amino sugar and nucleotide sugar metabolism (ec00520); Fructose and mannose metabolism (ec00051); Galactose metabolism (ec00052); Glycolysis / Gluconeogenesis (ec00010); Starch and sucrose metabolism (ec00500)

Reactions:
D-Fructose + Adenosine triphosphate => Beta-D-Fructose 6-phosphate + Adenosine triphosphate + hydron
D-Mannose + Adenosine triphosphate => hydron + ADP + Mannose 6-phosphate
Adenosine triphosphate + D-Fructose => ADP + Beta-D-Fructose 6-phosphate
Adenosine triphosphate + D-Mannose => ADP + Mannose 6-phosphate
Adenosine triphosphate + D-Fructose => Fructose 6-phosphate + hydron + ADP
Adenosine triphosphate + D-Glucose => aldehydo-D-glucose 6-phosphate + hydron + ADP
Adenosine triphosphate + D-Mannose => D-mannose 6-phosphate + hydron + ADP

Metabolites:
D-Galactose; Fructose 6-phosphate; Adenosine triphosphate; Mannose 6-phosphate; D-Glucose; aldehydo-D-glucose 6-phosphate; D-fructose 1-phosphate; D-Fructose; hydron; D-Mannose; ADP; Glucose 6-phosphate; D-mannose 6-phosphate; Beta-D-Fructose 6-phosphate

Gene Ontology:
Function: transferase activity, transferring phosphorus-containing groups; binding; nucleoside binding; purine nucleoside binding; adenyl nucleotide binding; adenyl ribonucleotide binding; ATP binding; phosphotransferase activity, alcohol group as acceptor; catalytic activity; transferase activity; hexokinase activity
Process: glucose metabolic process; glucose catabolic process; glycolysis; primary metabolic process; carbohydrate metabolic process; small molecule metabolic process; alcohol metabolic process; monosaccharide metabolic process; hexose metabolic process; metabolic process

References:
PMID 7737086, PMID 9169869, PMID 14562106, PMID 355643, PMID 8322518, PMID 4356621, PMID 3003701, PMID 8972578, PMID 17287358, PMID 9718324, PMID 8286332, PMID 9047292, PMID 18407956, PMID 3905511, PMID 11875433

Protein: Hexokinase-2 (HXK2, YGL253W, UniProt P04807); also called Hexokinase PII, Hexokinase-B